Organism: Pectobacterium carotovorum subsp. carotovorum (strain PC1)

Sub-pathway: NH(3) and pyruvate from D-alanine
Step 1 of 1: D-amino acid dehydrogenase, gene dadA (PC1_1957), UniProt C6DGU9, EC 1.4.99.-
  a D-alpha-amino acid + A + H2O = a 2-oxocarboxylate + AH2 + NH4(+) [RHEA:18125]
  Cofactors: FAD

Pathway: D-alanine degradation (amino-acid degradation) in Pectobacterium carotovorum subsp. carotovorum (strain PC1).
